Dmrta2 (MGI:MGI:2653629)
Organism: Mus musculus
Type: Gene Ontology causal activity model

Annotated activities:
- Dmrta2 has identical protein binding; input Dmrta2 [physical interaction: PMID 17605809]
- Dmrta2 acts causally upstream of or within neuron fate specification (results in specification of embryonic stem cell) [mutant phenotype: PMID 21576465]
- Dmrta2 acts causally upstream of or within skeletal muscle cell differentiation [mutant phenotype: PMID 22147266]
- Dmrta2 acts causally upstream of or within dopaminergic neuron differentiation (results in acquisition of features of embryonic stem cell) [mutant phenotype: PMID 21576465]
- Dmrta2 acts causally upstream of or within positive regulation of neuroblast proliferation [mutant phenotype: PMID 23056351]
- Dmrta2 acts causally upstream of or within cerebral cortex regionalization [mutant phenotype: PMID 23056351]
- Dmrta2 has protein binding; input Dmrt1 [physical interaction: PMID 17605809]
- Dmrta2 has sequence-specific DNA binding [direct assay: PMID 17605809]
Other statements:
- Dmrta2 (located in nucleus (part of telencephalon)) [direct assay: PMID 23056351]